A lipid-related gene of Danio rerio (LIPID MAPS Proteome Database).

Function: Binds long-chain acyl-coenzyme A molecules with a strong preference for unsaturated C18:1-CoA. Does not bind fatty acids (By similarity). {ECO:0000250}.
Similarity: Contains 1 ACB (acyl-CoA-binding) domain. {ECO:0000255 PROSITE-ProRule:PRU00573}.
Similarity: Contains 2 ANK repeats. {ECO:0000255 PROSITE- ProRule:PRU00023}.
Subcellular Location: Cytoplasm {ECO:0000250}.
GO function: fatty-acyl-CoA binding (IEA); lipid binding (IEA)
GO component: cytoplasm (IEA)
Domains: Acyl-CoA-binding protein, ACBP; Ankyrin repeat; Ankyrin repeat-containing domain; FERM/acyl-CoA-binding protein, 3-helical bundle

This is acbd6, acyl-CoA binding domain containing 6 (Danio rerio).